MNXR203096: reaction in the MetaNetX namespace

Reaction: UDP (MNXM1102128) + 8-iso-prostaglandin F2alpha-glucuronide (MNXM1410668) + H(+) (MNXM1) = UDP-alpha-D-glucuronate (MNXM1104890) + 8-iso-prostaglandin F2alpha (MNXM1105113)
Mass and charge balanced.
Compounds:
- UDP (MNXM1102128; chebi:58223), C9H11N2O12P2, charge -3, SMILES O=C1C=CN([C@@H]2O[C@H](COP(=O)([O-])OP(=O)([O-])[O-])[C@@H](O)[C@H]2O)C(=O)N1
- 8-iso-prostaglandin F2alpha-glucuronide (MNXM1410668; chebi:229786), C26H40O11, charge -2, SMILES CCCCC[C@@H](/C=C/[C@@H]1[C@H](C/C=C\CCCC(=O)[O-])[C@@H](O)C[C@H]1O)O[C@@H]1O[C@H](C(=O)[O-])[C@@H](O)[C@H](O)[C@H]1O
- H(+) (MNXM1; mnx:PROTON), H, charge 1, SMILES [H+]
- UDP-alpha-D-glucuronate (MNXM1104890; chebi:58052), C15H19N2O18P2, charge -3, SMILES O=C1C=CN([C@@H]2O[C@H](COP(=O)([O-])OP(=O)([O-])O[C@H]3O[C@H](C(=O)[O-])[C@@H](O)[C@H](O)[C@H]3O)[C@@H](O)[C@H]2O)C(=O)N1
- 8-iso-prostaglandin F2alpha (MNXM1105113; chebi:77768), C20H33O5, charge -1, SMILES CCCCC[C@H](O)/C=C/[C@@H]1[C@H](C/C=C\CCCC(=O)[O-])[C@@H](O)C[C@H]1O

The same reaction in each source database:
- Rhea 79907: 8-iso-prostaglandin F2alpha + UDP-alpha-D-glucuronate = 8-iso-prostaglandin F2alpha-glucuronide + UDP + H(+)
